E4F1 (E4F transcription factor 1)
Homo sapiens, CollecTRI2

Regulator class: DNA-binding transcription factor
Content: signed links from curated resources and from text mining of abstracts (ExTRI2); counts in brackets are statements of an increase or a decrease

Activated targets (8):
- CCNB1 (cyclin B1): ExTRI2; PMID 11682462
- CCND1 (cyclin D1): ExTRI2, GEREDB (2 up, 0 down); PMID 9418893
- CDKN1B (cyclin dependent kinase inhibitor 1B): ExTRI2; PMID 11682462
- HMGB1 (high mobility group box 1): ExTRI2; PMID 33618227
- PDP1 (pyruvate dehydrogenase phosphatase catalytic subunit 1): ExTRI2; PMID 27621431
- TCF3 (transcription factor 3): ExTRI2; PMID 2960975
- TERT (telomerase reverse transcriptase): ExTRI2; PMID 37918959
- ZNF148 (zinc finger protein 148): ExTRI2; PMID 37918959

Repressed targets (2):
- CHEK1 (checkpoint kinase 1): ExTRI2 (1 up, 1 down); PMID 36012478, 25843721, 25843717
- CCNA2 (cyclin A2): ExTRI2, HTRI, TRRUST, GOA, NTNU Curated, DoRothEA_A (0 up, 7 down); PMID 15805267, 14645522, 11283272, 26240284

Targets with no sign in the literature, given a positive sign by the database's default rules (11):
- BMI1 (BMI1 proto-oncogene, polycomb ring finger): ExTRI2; PMID 16882984
- COX6C (cytochrome c oxidase subunit 6C): ExTRI2; PMID 37749649
- COX7A2 (cytochrome c oxidase subunit 7A2): ExTRI2; PMID 37749649
- DLAT (dihydrolipoamide S-acetyltransferase): ExTRI2; PMID 27621446, 27621431
- DLD (dihydrolipoamide dehydrogenase): ExTRI2; PMID 27621446
- DNAJC19 (DnaJ heat shock protein family (Hsp40) member C19): ExTRI2; PMID 37749649
- MPC1 (mitochondrial pyruvate carrier 1): ExTRI2; PMID 27621446
- NDUFS5 (NADH:ubiquinone oxidoreductase subunit S5): ExTRI2; PMID 37749649
- PPP5C (protein phosphatase 5 catalytic subunit): ExTRI2; PMID 36012478
- SLC25A19 (solute carrier family 25 member 19): ExTRI2; PMID 27621446
- TTI2 (TELO2 interacting protein 2): ExTRI2; PMID 36012478
